ARMH2 (Homo sapiens): relations recorded in Comparative Toxicogenomics Database

ARMH2 is affected by aristolochic acid A [PMID 33212167]; sodium arsenite [PMID 29301061].